Pathway: penicillin G biosynthesis
Organism: Flavobacterium sp. (strain SC 12,154)

Class: Antibiotic biosynthesis

Sub-pathway: penicillin G from L-alpha-aminoadipate and L-cysteine and L-valine
Step 2 of 3: Isopenicillin N synthase, gene pcbC, UniProt P16020, EC 1.21.3.1
  N-[(5S)-5-amino-5-carboxypentanoyl]-L-cysteinyl-D-valine + O2 = isopenicillin N + 2 H2O [RHEA:22428]
  Cofactors: Fe cation, L-ascorbate
